MNXR160551: Phosphatidylglycerol sn-2 palmitoyl delta 3 desaturase (16:1(9Z)/16:1(3E)) chloroplast

Reaction: Phosphatidylglycerol(16:1(9Z)/16:0) + 2 a reduced ferredoxin [iron-sulfur] cluster + O2 = Phosphatidylglycerol(16:1(9Z)/16:1(3E)) + 2 an oxidized ferredoxin [iron-sulfur] cluster + 2 H2O
Not balanced or not checked.

The same reaction in each source database:
- BiGG PGD3TDS_HDE_HDE3T_h (Phosphatidylglycerol sn-2 palmitoyl delta 3 desaturase (16:1(9Z)/16:1(3E)) chloroplast): 2 Oxidized ferredoxin + 2 H2O H2O + Phosphatidylglycerol(16:1(9Z)/16:1(3E)) = 2 Reduced ferredoxin + 2 H+ + O2 O2 + Phosphatidylglycerol(16:1(9Z)/16:0)
